Reaction class: C3a-C6a:N3a+*+*-*+O6a+O6a:*-*
KEGG reaction class RC03210 (atom-type changes at the reaction centre, the different atoms and the matched atoms)

## Substrate-product pairs
* Formate / Hydrogen cyanide

## Reactions
* Hydrogen cyanide + 2 H2O <=> Ammonia + Formate (R00152)

## Orthologs
* cyanide dihydratase [EC:3.5.5.-] (K18282)
